Ortholog: putative homogalacturonan methyltransferase
KEGG ortholog K23872
Symbol: QUA3
EC: 2.1.1.-

[Functional classification]
- KEGG Orthology (KO) > Not Included in Pathway or Brite > Unclassified: metabolism > Enzymes with EC numbers

[Genes in model organisms]
- Arabidopsis thaliana (thale cress): QUA3
- Oryza sativa japonica (Japanese rice): 4336707

[References]
- Miao Y et al. QUASIMODO 3 (QUA3) is a putative homogalacturonan methyltransferase regulating cell wall biosynthesis in Arabidopsis suspension-cultured cells. J Exp Bot 62:5063-78 (2011) PMID:21725030
